Pathway figure: Flux-independent signaling by NMDARs in brain disorders
Paper: Two Signaling Modes Are Better than One: Flux-Independent Signaling by Ionotropic Glutamate Receptors Is Coming of Age. Valentina Brunetti, et al. Biomedicines. 2024 Apr;12(4). PMC11048239, F5
Text mining of the figure suggests these Homo sapiens genes: GRIN1, GRIN2A, GRIN2B, GRIN2C, GRIN2D, GRIN3A, GRIN3B, SRC, FGR, FYN, YES1, PANX1, PIK3R1, PIK3R2, ARHGEF7, CBFA2T2, PPP1R13B, PPP1R12C, CRK, MAPK14, MAPK1, AIMP2, GRAP2, AHSA1, POLDIP2, MAPK11, MAPK12, MAPK13, MAPK3, MAPK8, MAPK9, MAPK10, PIK3CA, PIK3CB, PIK3CD, PIK3CG, PIK3R3, PIK3R4, PIK3R5, PIK3R6, CYBB, EEF2

Caption: Flux-independent signaling by NMDARs in brain disorders. (A) Flux-independent signaling by NMDARs leads to neuronal excitotoxicity upon massive glutamatergic stimulation. NMDARs trigger InsP3-induced ER Ca2+ release, which inhibits the EF-2 protein and interferes with protein synthesis. Furthermore, NMDARs can stimulate Ca2+ entry through PANX1 channels via Src-dependent phosphorylation of PANX1. Excessive Ca2+ entry leads to mitochondrial Ca2+ overload, mPTP opening, and apoptosis. Finally, agonist binding to GluN2B-containing NMDARs can remove the p85 regulatory subunit from the catalytic domain of PI3K, thereby inducing PI3K-dependent NADPH oxidase-2 (NOX2) activation. NOX2 can also be activated via Ca2+ entry through ionotropic NMDARs and lead to cytotoxic superoxide production. The red circle indicates the agonist, whereas the blue circle indicates the co-agonist. (B) The Aβ protein binds to GluN2B-containing NMDARs to induce a flux-independent signaling pathway that leads to AMPAR removal from the PM and dendritic spine shrinkage via the p38 MAPK signaling pathway. ↓: decrease; ↑: increase
